Fatty acid biosynthesis in Persea americana (Avocado)

Class: Lipid metabolism

Member: 3-oxoacyl-[acyl-carrier-protein] reductase, UniProt P27583, EC 1.1.1.100
  a (3R)-hydroxyacyl-[ACP] + NADP(+) = a 3-oxoacyl-[ACP] + NADPH + H(+) [RHEA:17397]
  Location: Plastid, chloroplast. Plastid
